Lipoprotein biosynthesis (diacylglyceryl transfer) in Chlamydia pneumoniae (Chlamydophila pneumoniae)

Class: Protein modification

Member: Phosphatidylglycerol--prolipoprotein diacylglyceryl transferase, gene lgt (CPn_0311), UniProt Q9K266, EC 2.5.1.145
  L-cysteinyl-[prolipoprotein] + a 1,2-diacyl-sn-glycero-3-phospho-(1'-sn-glycerol) = an S-1,2-diacyl-sn-glyceryl-L-cysteinyl-[prolipoprotein] + sn-glycerol 1-phosphate + H(+) [RHEA:56712]
  Location: Cell inner membrane; Multi-pass membrane protein
  Function: Catalyzes the transfer of the diacylglyceryl group from phosphatidylglycerol to the sulfhydryl group of the N-terminal cysteine of a prolipoprotein, the first step in the formation of mature lipoproteins.
  Evidence for the pathway: by sequence model
